GlcA-Gal-Gal-Xyl-Proteins (cpd27154) in ModelSEED biochemistry

formula C26H41NO22R2, charge 0; SMILES *[NH2+][C@@H](CO[C@@H]1OC[C@@H](O[C@@H]2O[C@H](CO)[C@H](O)[C@H](O[C@@H]3O[C@H](CO)[C@H](O)[C@H](O[C@@H]4O[C@H](C(=O)[O-])[C@@H](O)[C@H](O)[C@H]4O)[C@H]3O)[C@H]2O)[C@H](O)[C@H]1O)C(*)=O

Synonyms: 3-O-(beta-D-glucuronosyl-(1->3)-beta-D-galactosyl-(1->3)-beta-D-galactosyl-(1->4)-beta-D-xylosyl)-L-serine residue; O(3)-(beta-D-GlcA-(1->3)-beta-D-Gal-(1->3)-beta-D-Gal-(1->4)-beta-D-Xyl)-L-Ser(1-) residue; a 3-O-[beta-D-GlcA-(1->3)-beta-D-Gal-(1->3)-beta-D-Gal-(1->4)-beta-D-Xyl]-L-seryl-[protein]; a 3-O-[beta-D-GlcA-(1->3)-beta-D-Gal-(1->3)-beta-D-Gal-(1->4)-beta-D-Xyl]-[core protein]; a [protein]-3-O-(beta-D-glucuronosyl-(1->3)-beta-D-galactosyl-(1->3)-beta-D-galactosyl-(1->4)-beta-D-xylosyl)-L-serine; beta-D-glucosyluronate-(1->3)-beta-D-galactosyl-(1->3)-beta-D-galactosyl-(1->4)-beta-D-xylosyl-[proteoglycan]; beta-D-glucuronosyl-(1->3)-beta-D-galactosyl-(1->3)-beta-D-galactosyl-(1->4)-beta-D-xylosyl-[core protein]

MetaCyc GlcA-Gal-Gal-Xyl-Proteins; ChEBI 132093

Formed in:
- UDPglucuronate + Gal-Gal-Xyl-Proteins <=> UDP + H+ + GlcA-Gal-Gal-Xyl-Proteins (rxn17515, EC 2.4.1.135)
Consumed in:
- UDP-N-acetylglucosamine + GlcA-Gal-Gal-Xyl-Proteins <=> UDP + H+ + GlcNAc-GlcA-Gal-Gal-Xyl-Protein (rxn17572, EC 2.4.1.223)
- UDP-N-acetyl-D-galactosamine + GlcA-Gal-Gal-Xyl-Proteins <=> UDP + H+ + GalNAc-GlcA-Gal-Gal-Xyl-Proteins (rxn21953, EC 2.4.1.174)
- GlcA-Gal-Gal-Xyl-Proteins + UDP-GalNAc <=> UDP + H+ (rxn44129, EC 2.4.1.174)